Members of one enzyme class:

- Transferred entry: 4.2.2.1 (hyaluronate lyase)
- Transferred entry: 4.2.3.1 (threonine synthase)
- Transferred entry: 4.2.2.2 (pectate lyase)
- Transferred entry: 4.2.2.3 (mannuronate-specific alginate lyase)
- Deleted entry
- Transferred entry: 4.2.2.5 (chondroitin AC lyase), 4.2.2.20 (chondroitin-sulfate-ABC endolyase) and 4.2.2.21 (chondroitin-sulfate-ABC exolyase)
- Transferred entry: 4.2.3.2 (ethanolamine-phosphate phospho-lyase)
- Transferred entry: 2.5.1.47 (cysteine synthase)
- Transferred entry: 2.5.1.48 (cystathionine gamma-synthase)
- Transferred entry: 2.5.1.49 (O-acetylhomoserine aminocarboxypropyltransferase)
- Transferred entry: 4.2.3.3 (methylglyoxal synthase)
- carboxymethyloxysuccinate lyase. carboxymethoxysuccinate = glycolate + fumarate
- Transferred entry: 2.5.1.50 (zeatin 9-aminocarboxyethyltransferase)
- Transferred entry: 2.5.1.51 (beta-pyrazolylalanine synthase)
- Transferred entry: 2.5.1.52 (L-mimosine synthase)
- Transferred entry: 2.5.1.53 (uracilylalanine synthase)
- Transferred entry: 2.5.1.51 (beta-pyrazolylalanine synthase)
- DNA-(apurinic or apyrimidinic site) lyase. 2'-deoxyribonucleotide-(2'-deoxyribose 5'-phosphate)-2'-deoxyribonucleotide-DNA = a 3'-end 2'-deoxyribonucleotide-(2,3-dehydro-2,3-deoxyribose 5'-phosphate)-DNA + a 5'-end 5'-phospho-2'-deoxyribonucleoside-DNA + H(+)
- Transferred entry: 4.4.1.23 (2-hydroxypropyl-CoM lyase)
- 2-succinyl-6-hydroxy-2,4-cyclohexadiene-1-carboxylate synthase. 5-enolpyruvoyl-6-hydroxy-2-succinyl-cyclohex-3-ene-1-carboxylate = (1R,6R)-6-hydroxy-2-succinyl-cyclohexa-2,4-diene-1-carboxylate + pyruvate
- isochorismate lyase. isochorismate = salicylate + pyruvate
- tuliposide A-converting enzyme. 6-tuliposide A = tulipalin A + D-glucose
- tuliposide B-converting enzyme. 6-tuliposide B = tulipalin B + D-glucose
- thebaine synthase. (7S)-O-acetylsalutaridinol = thebaine + acetate + H(+)
- unsaturated pyranuronate lyase. (1) 4-deoxy-L-erythro-hex-4-enopyranuronate = (4S,5S)-4,5-dihydroxy-2,6-dioxohexanoate. (2) 4-deoxy-L-threo-hex-4-enopyranuronate = 5-dehydro-4-deoxy-D-glucuronate
- Transferred entry: 4.2.99.20 (2-succinyl-6-hydroxy-2,4-cyclohexadiene-1-carboxylate synthase)

These make up enzyme class EC 4.2.99.-: Lyases > Carbon-oxygen lyases > Other carbon-oxygen lyases.
